MNXR154591: reaction in the MetaNetX namespace

Reaction: Precorrin-1 (MNXM1093701) + S-adenosyl-L-methionine (MNXM1363767) = S-adenosyl-L-homocysteine (MNXM1102167) + Dihydrosirohydrochlorin (MNXM1372005)
Not balanced or not checked.

The same reaction in each source database:
- BiGG ALMPC: S-Adenosyl-L-homocysteine + Dihydrosirohydrochlorin + 8 H+ = S-Adenosyl-L-methionine + Precorrin-1
